Automatic matches of the figure's words to Homo sapiens gene names (unchecked): CDK6, CDK4, CDK2, CYC1, APC, USP37, CDH1, CDK1
Automatic matches of the figure's words to Mus musculus gene names (unchecked): Cdk6, Cdk4, Cdk2, Cyc1, Apc, Usp37, Emi1, Cdh1, Cdk1

Caption: Biochemical pathway analysis of cell cycle entry in murine CD8+ T cells with protein copies measured by quantitative proteomics. Four populations were presented: (A) quiescent naive, (B) activation phase, (C) expansion phase toward SLEC phenotype, or (D) expansion phase toward MPEC phenotype. Numbers indicate copy number of each protein as determined by quantitative proteomics, acquired from Immpress (“ImmPRes.co.uk,” University of Dundee). For protein families (e.g., INK4, CIP/KIP, cyclins, and CDKs), summed copies are shown. E2F copies represent the sum of E2Fs 1–3. Median subunit copy number is shown for the APC/C. Mechanisms predicted to be dominant are highlighted in bold lines, whereas suppressed pathways are indicated by dotted lines. P, phosphorylation; U, ubiquitination.
Paper: Cell Cycle Entry Control in Naïve and Memory CD8+ T Cells. David A. Lewis, et al. Front Cell Dev Biol. 2021;9:727441. PMC8526999, F3
Pathway figure: Cell Cycle Entry Control in Naïve and Memory CD8+ T Cells
